Aromatic amino acid aminotransferase 1 (ARO8, YGL202W, UniProt P53090); also called Aromatic amino acid aminotransferase I, Aromatic amino acid-requiring protein 8

Organism: Saccharomyces cerevisiae S288C
EC: 2.6.1.39, 2.6.1.57
Location: Cytoplasm
General function: Involved in transferase activity, transferring nitrogenous groups
Specific function: Has aromatic amino acid transaminase activity. Also active with methionine, alpha-aminoadipate and leucine when phenylpyruvate is the amino acceptor

Reactions
keto-phenylpyruvic acid + L-Glutamic acid => L-Phenylalanine + Oxoglutaric acid
(4-hydroxyphenyl)pyruvic acid + L-Glutamic acid => Oxoglutaric acid + L-Tyrosine
L-Tryptophan + Oxoglutaric acid => L-Glutamic acid + 3-(indol-3-yl)pyruvate
Oxoglutaric acid + L-Phenylalanine <=> L-Glutamic acid + keto-phenylpyruvic acid
Oxoglutaric acid + L-Tryptophan <=> L-Glutamic acid + 3-(indol-3-yl)pyruvic acid
L-Glutamic acid + (4-hydroxyphenyl)pyruvic acid => L-Tyrosine + Oxoglutaric acid

Pathways
Phenylalanine metabolism (PW002437); Tryptophan metabolism (PW002442); Tyrosine metabolism (PW002441); Cysteine and methionine metabolism (ec00270); Lysine biosynthesis (ec00300); Phenylalanine metabolism (ec00360); Phenylalanine, tyrosine and tryptophan biosynthesis (ec00400); Tryptophan metabolism (ec00380)

Metabolites
L-Tryptophan; Oxoadipic acid; Oxoglutaric acid; 3-(indol-3-yl)pyruvic acid; L-Glutamic acid; L-Phenylalanine; L-Tyrosine; keto-phenylpyruvic acid; (4-hydroxyphenyl)pyruvic acid; L-2-aminoadipate; 3-(indol-3-yl)pyruvate

Gene Ontology
Function: transferase activity; binding; transferase activity, transferring nitrogenous groups; cofactor binding; pyridoxal phosphate binding; catalytic activity
Process: metabolic process; biosynthetic process

References
PMID 14562095, PMID 9169869, PMID 14562106, PMID 19342587, PMID 9491082, PMID 9491083, PMID 17322287, PMID 17287358, PMID 18407956